probable cytochrome c oxidase subunit (PA0521); also called nirO

Organism: Pseudomonas aeruginosa PAO1
Location: Cytoplasmic Membrane
General function: respiratory electron transport chain
Specific function: cytochrome-c oxidase activity, heme-copper terminal oxidase activity

Gene Ontology
Component: membrane
Function: cytochrome-c oxidase activity; heme-copper terminal oxidase activity
Process: respiratory electron transport chain